Type: synthetic organic

Targets:
- phosphatidylinositol-4,5-bisphosphate 3-kinase catalytic subunit alpha [PIK3CA] (inhibitor, inhibition; pKi 8.6; human)
- phosphatidylinositol-4,5-bisphosphate 3-kinase catalytic subunit alpha [PIK3CA] (inhibitor, inhibition, family selective; pIC50 8.5; human; PMID 18754654)
- phosphatidylinositol-4,5-bisphosphate 3-kinase catalytic subunit beta [PIK3CB] (inhibitor, inhibition; pKi 7.2; human)
- phosphatidylinositol-4,5-bisphosphate 3-kinase catalytic subunit beta [PIK3CB] (inhibitor, inhibition, family selective; pIC50 7.5; human; PMID 18754654)
- phosphatidylinositol-4,5-bisphosphate 3-kinase catalytic subunit delta [PIK3CD] (inhibitor, inhibition; pKi 8.8; human)
- phosphatidylinositol-4,5-bisphosphate 3-kinase catalytic subunit delta [PIK3CD] (inhibitor, inhibition, family selective; pIC50 8.5; human; PMID 18754654)
- phosphatidylinositol-4,5-bisphosphate 3-kinase catalytic subunit gamma [PIK3CG] (inhibitor, inhibition; pKi 7.4; human)
- phosphatidylinositol-4,5-bisphosphate 3-kinase catalytic subunit gamma [PIK3CG] (inhibitor, inhibition, family selective; pIC50 7.1; human; PMID 18754654)

Ligand: pictilisib